(13S)-13-Dihydrodaunorubicin (cpd09185) in ModelSEED biochemistry

formula C27H32NO10, charge 1, mass 530.0; SMILES COc1cccc2c(O)c3c(c(O)c12)C(=O)C1=C(C[C@@](O)([C@H](C)O)C[C@@H]1O[C@H]1C[C@H]([NH3+])[C@H](O)[C@H](C)O1)C3=O; InChIKey BVGNXMLARUJGNP-PRFXOSGESA-O

Synonyms: Daunorubicinol

KEGG C12433

Formed in:
- NADPH + O2 + H+ + Feudomycin A => H2O + NADP + (13S)-13-Dihydrodaunorubicin (rxn15636)
Consumed in:
- (13S)-13-Dihydrodaunorubicin => 2 H+ + Daunomycin (rxn04526)